Reaction: diphosphate (MNXM11) + H(+) (MNXM1) + 7,8-dihydropteroate (MNXM722728) + AMP (MNXM728294) = ATP (MNXM3) + 4-aminobenzoate (MNXM421) + 6-hydroxymethyl-7,8-dihydropterin (MNXM728662)
Mass and charge balanced.

The same reaction in each source database:
- SABIO-RK: ATP + 4-Aminobenzoate + 2-Amino-4-hydroxy-6-hydroxymethyl-7,8-dihydropteridine = Diphosphate + AMP + Dihydropteroate

Names: dihydropteroate synthase; 2-amino-4-hydroxy-6-hydroxymethyldihydropteridine diphosphokinase
EC numbers: 2.5.1.15 (dihydropteroate synthase); 2.7.6.3 (2-amino-4-hydroxy-6-hydroxymethyldihydropteridine diphosphokinase)
Source identifiers: SABIO-RK 15424
MetaNetX MNXR194867
